7 reactions in ModelSEED biochemistry, ordered through shared intermediates.

1. Xylitol:NADP+ 4-oxidoreductase (L-xylulose-forming) (rxn01392): NADP + Xylitol <=> NADPH + H+ + L-Lyxulose. EC 1.1.1.10; dG'0 3.4 +/- 0.8 kcal/mol (openTECR)
2. unnamed reaction (rxn44625): NADH + H+ => NAD + Gulonate. EC 1.1.1.45
3. L-Gulonate:NADP+ 6-oxidoreductase (rxn01079): NADP + Gulonate <=> NADPH + H+ + Glucuronate. EC 1.1.1.19; dG'0 5.0 +/- 0.5 kcal/mol (eQuilibrator)
4. 3-Dehydro-L-gulonate carboxy-lyase (rxn01393): H+ + 3-Dehydro-L-gulonate => CO2 + L-Lyxulose. EC 4.1.1.34
5. L-Gulonate:NAD+ 3-oxidoreductase (rxn01913): NAD + Gulonate <=> NADH + H+ + 3-Dehydro-L-gulonate. EC 1.1.1.45; dG'0 6.4 +/- 0.3 kcal/mol (eQuilibrator)
6. L-Gulonate:NADP+ 6-oxidoreductase (rxn15212): NADP + Gulonate <=> NADPH + H+ + beta-D-Glucuronic acid. EC 1.1.1.19; dG'0 4.8 +/- 0.4 kcal/mol (eQuilibrator)
7. glucuronate reductase (rxn19821): NADP + Gulonate <=> NADPH + H+ + GLUCURONATE. EC 1.1.1.19; dG'0 6.9 +/- 0.3 kcal/mol (eQuilibrator)

The MetaCyc pathway above is D-glucuronate degradation I.
Classes: D-Glucuronate Degradation; Sugar Acid Degradation; Sugar Derivative Degradation; Carboxylate Degradation; Secondary Metabolite Degradation; Degradation/Utilization/Assimilation